Operon: manA
Species: Escherichia coli K-12 MG1655
Database: RegulonDB 14.5
Location: 1688576-1689751, forward strand
Promoter sequences: the transcription start is the capital letter

Genes in order:
1. manA (b1613): mannose-6-phosphate isomerase

Transcription units:
- manA, from promoter manAp (sigma70), start -25 from manA, sequence cgactttttgcggctccaggttacttcccgtaggattcttgctttaatagtgggattaatTtccacattaaaacagggatt; activated by CRP-cyclic-AMP; repressed by CRP-cyclic-AMP. Strong evidence, PMID 6328431, 6397402.
